Glycogen degradation in Salmonella paratyphi A (strain ATCC 9150 / SARB42)

Class: Glycan degradation

Member: Glycogen debranching enzyme, gene glgX (SPA3388), UniProt Q5PM07, EC 3.2.1.196
  Hydrolysis of (1->6)-alpha-D-glucosidic linkages to branches with degrees of polymerization of three or four glucose residues in limit dextrin.
  Evidence for the pathway: by sequence model
